Astrasieversianin XVI
KEGG compound C08925

Properties:
Formula: C47H78O18
Exact mass: 930.5188
Mol weight: 931.11

Classification:
Phytochemical compounds > Terpenoids > Triterpenoids (C30) > Protostanes

Cross-references:
CAS: 101843-82-7
PubChem: 11117
KNApSAcK: C00003501
NIKKAJI: J2.767.384H
